Category: Prostate gland
Organism: Homo sapiens
Source: UniProt tissue, tissue

Members (10):
HAMP, KLK1, PDE6D, PLAU, PLEKHG4, RLN2, SPATA9, SPDEF, TMPRSS2, UBD